Dichlobenil: biotransformation pathway (enviPath, EAWAG-SOIL)

Aerobic degradation of dichlobenil was studied in a test with one soil over a period of 50 weeks. The study was not considered acceptable because the method that was followed deviated from the standard procedure. No separate traps were used for evaporated dichlobenil and metabolites. This may have resulted in an underestimation of the DT50 value because no difference could be made between metabolite formed in the soil or formed in the trap. Also, the calculated DT50 was outside the range of DT50 values obtained in the other experiments, which supports the conclusion that the results of the study are unreliable. Another aerobic degradation study with three soils is available; it was carried out over a period of 273 days. Dichlobenil degraded under aerobic conditions with calculated DT50 values of 38.9 d, 39.0 d and 43.6 d in clay loam, silt loam and loamy sand soil respectively. 2,6- dichlorobenzamide (BAM) was identified as the major metabolite; the highest percentage formed was 69.41% a.r. (at the end of the study in the clay loam soil).